MNXR176666: tRNA (pseudouridine54-N1)-methyltransferase

Reaction: S-adenosyl-L-homocysteine + H(+) + tRNA-N1-methylpseudouridine-54 = a pseudouridine54 in tRNA + S-adenosyl-L-methionine
Mass and charge balanced.
Compounds:
- S-adenosyl-L-homocysteine (MNXM1102167; chebi:57856), C14H20N6O5S, charge 0, SMILES NC1=NC=NC2=C1N=CN2[C@@H]1O[C@H](CSCC[C@H]([NH3+])C(=O)[O-])[C@@H](O)[C@H]1O
- H(+) (MNXM1; mnx:PROTON), H, charge 1, SMILES [H+]
- tRNA-N1-methylpseudouridine-54 (MNXM741769; seedM:cpd28570), C10H12N2O12P2*2, charge -2, SMILES [*]OP(=O)([O-])OC[C@H]1O[C@@H](C2=CN(C)C(=O)NC2=O)[C@H](O)[C@@H]1OP(=O)([O-])O[*]
- a pseudouridine54 in tRNA (MNXM13183; metacycM:tRNA-pseudouridine-54), C9H10N2O12P2*2, charge -2, SMILES [*]OP(=O)([O-])OC[C@H]1O[C@@H](C2=CNC(=O)NC2=O)[C@H](O)[C@@H]1OP(=O)([O-])O[*]
- S-adenosyl-L-methionine (MNXM1363767; chebi:59789), C15H23N6O5S, charge 1, SMILES C[S+](CC[C@H]([NH3+])C(=O)[O-])C[C@H]1O[C@@H](N2C=NC3=C2N=CN=C3N)[C@H](O)[C@@H]1O
EC numbers: 2.1.1.-; 2.1.1.257 (tRNA (pseudouridine(54)-N(1))-methyltransferase)

The same reaction in each source database:
- ModelSEED rxn23585 (tRNA (pseudouridine54-N1)-methyltransferase; RXN-13326.c; TrmY): S-Adenosyl-L-methionine + tRNA-pseudouridine-54 = S-Adenosyl-homocysteine + H+ + tRNA-N1-methylpseudouridine-54
